Source: MetaCyc pathway diagram

Processes:
1. ATP + riboflavin => H+ + ADP + FMN
   catalysed by: RibC; riboflavin kinase; RibF; bifunctional riboflavin kinase / FMN adenylyltransferase; riboflavin kinase [mitochondrial inner membrane]
2. 2 H+ + FMN + NAD(P)H => NAD(P)+ + FMNH2
   catalysed by: NdmD; Fre (inhibited by lumichrome, NADP+, FAD, AMP); Fre
3. O2 + FMNH2 => D-erythrose 4-phosphate + 5,6-dimethylbenzimidazole + dialurate
   catalysed by: BluB

Pathway name: 5,6-dimethylbenzimidazole biosynthesis I (aerobic)

Identifier: PWY-5523
